Aebp2: innate immunity interactions
Curated in InnateDB. Organism: Mus musculus.

- Stat4 interacts with Aebp2 (transcriptional regulation; Aebp2 dna). chromatin immunoprecipitation array, CD4-positive helper T cell, PMID 19710469